Pathway figure: Iron in leaves: chemical forms, signalling, and in-cell distribution
Paper: Iron in leaves: chemical forms, signalling, and in-cell distribution. Máté Sági-Kazár, et al. J Exp Bot. 2022 Mar 15;73(6):1717-1734. PMC9486929, F1

Caption: Fe transport processes in leaves. Leaves of dicot plants such as Arabidopsis primarily receive Fe through the vasculature via root-to-shoot Fe translocation in the xylem vessels or from source–sink Fe redistribution processes operated by the phloem. Fe(III)-Cit is the dominant species of Fe in the xylem (1) that reaches the leaf tissues. Fe-carboxylates originating from the xylem sap are thought to infiltrate the intracellular spaces and the apoplast (2). Although under the slightly acidic environment in the apoplastic spaces Fe(III)-carboxylates have a high stability, ligand exchange towards NA has not been clarified yet. Parenchyma cells around the vasculature (3) express YSL1 and YSL3, thus Fe-NA uptake is also suggested. Mesophyll cells (4) primarily operate a reduction-based method of Fe acquisition. FRO family enzymes can utilize Fe(III)-carboxylate complexes; Asc-mediated reduction and photoreduction of Fe(III)-carboxylates might be also involved, as shown by the redundant nature of the ferric chelate reductase activity of the mesophyll. In addition to Fe translocation in the xylem, the phloem (5) is also involved in the redistribution and transport of Fe, although the magnitude of xylem transportation is supposedly significantly higher. In all cytoplasm-filled environments, including the phloem, the presence of Fe-NA species is suggested to keep Fe soluble. Moreover, the transport of Fe species involved in long-distance Fe signalling may also use the phloem transportation pathway. The nature of phloem unloading with respect to Fe species has not been clarified yet. Cells that are symplastically connected through plasmodesmata might not need special Fe transporters. Indeed, the presence of YSL transporters, especially during leaf development and at senescence initiation, indicate that the transport of Fe-NA species is also important in the phloem transport of Fe. For abbreviations and further details see the text.
